EC 2.5.1.92: (2Z,6Z)-farnesyl diphosphate synthase

Other names: cis,cis-farnesyl diphosphate synthase; Z,Z-farnesyl pyrophosphate synthase; Z,Z-FPP synthase; zFPS
Class: Transferases (EC 2.-.-.-) > Transferring alkyl or aryl groups, other than methyl groups (EC 2.5.-.-) > Transferring alkyl or aryl groups, other than methyl groups (EC 2.5.1.-)
Reaction catalysed:
- 2 isopentenyl diphosphate + dimethylallyl diphosphate = (2Z,6Z)-farnesyl diphosphate + 2 diphosphate
Rhea reactions: 2 isopentenyl diphosphate + dimethylallyl diphosphate = (2Z,6Z)-farnesyl diphosphate + 2 diphosphate (RHEA:27810)
Comments:
- This enzyme, originally characterized from wild tomato, specifically forms (2Z,6Z)-farnesyl diphosphate via neryl diphosphate and isopentenyl diphosphate.
- In wild tomato it is involved in the biosynthesis of several sesquiterpenes. cf. EC 2.5.1.10 and EC 2.5.1.68.
Cofactors recorded on its proteins: Mg(2+) (1)

Swiss-Prot proteins (2 in 2 organisms):
- Solanum habrochaites (Wild tomato) (Lycopersicon hirsutum): ZFPS (B8XA40)
- Solanum lycopersicum (Tomato) (Lycopersicon esculentum): CPT6 (K7W9N9)
